U 0126 (part 3 of 3)
Mus musculus, Comparative Toxicogenomics Database, MeSH C113580

- U 0126 inhibits the reaction [Cisplatin results in increased phosphorylation of SHC1 protein] (PMID 20547441)
- U 0126 inhibits the reaction [Tetrachlorodibenzodioxin results in decreased expression of SLC2A4 protein] (PMID 20181658)
- U 0126 inhibits the reaction [Lipopolysaccharides results in increased phosphorylation of SMAD3 protein] (PMID 21295571)
- U 0126 inhibits the reaction [Lipopolysaccharides inhibits the reaction [TGFB1 protein results in increased expression of SMAD6 mRNA]] (PMID 21295571)
- [U 0126 co-treated with MK 2206] results in decreased expression of SNAI1 mRNA (PMID 30723155)
- [U 0126 co-treated with MK 2206] results in decreased expression of SNAI2 mRNA (PMID 30723155)
- U 0126 inhibits the reaction [Cycloheximide results in increased expression of SOCS3 mRNA] (PMID 23237828)
- U 0126 inhibits the reaction [Diphosphates results in increased expression of SPP1 protein] (PMID 17383965)
- U 0126 inhibits the reaction [methylmercuric chloride results in increased expression of SQSTM1 protein] (PMID 27667695)
- U 0126 inhibits the reaction [tetrachlorodian results in increased expression of SRF mRNA] (PMID 37992829)
- U 0126 inhibits the reaction [Bucladesine results in increased phosphorylation of STAR protein] (PMID 19282384)
- U 0126 inhibits the reaction [Tetradecanoylphorbol Acetate promotes the reaction [Bucladesine results in increased phosphorylation of STAR protein]] (PMID 19282384)
- U 0126 inhibits the reaction [Tetradecanoylphorbol Acetate results in increased phosphorylation of STAR protein] (PMID 19282384)
- U 0126 inhibits the reaction [Tretinoin affects the localization of STAT3 protein] (PMID 17026715)
- U 0126 inhibits the reaction [Oleanolic Acid results in increased phosphorylation of STK11 protein] (PMID 36846903)
- U 0126 promotes the reaction [picroside II inhibits the reaction [1-Naphthylisothiocyanate results in increased phosphorylation of STK11 protein]] (PMID 32976922)
- U 0126 inhibits the reaction [[manganese chloride results in increased abundance of Manganese] which affects the localization of TFEB protein] (PMID 31690173)
- U 0126 inhibits the reaction [tetrachlorodian results in increased expression of TFF1 mRNA] (PMID 37992829)
- U 0126 inhibits the reaction [carnosol results in increased expression of TH protein] (PMID 17047462)
- U 0126 inhibits the reaction [HU 211 results in decreased expression of TH mRNA] (PMID 18950629)
- U 0126 inhibits the reaction [Asbestos, Serpentine results in increased expression of TIMP1 mRNA] (PMID 16571779)
- [2-(4-morpholinyl)-8-phenyl-4H-1-benzopyran-4-one co-treated with U 0126] inhibits the reaction [lead acetate results in increased secretion of TNF protein] (PMID 24530660)
- [SB 203580 co-treated with U 0126] inhibits the reaction [Lipopolysaccharides results in increased expression of TNF protein] (PMID 16431125)
- U 0126 inhibits the reaction [lead acetate promotes the reaction [lipopolysaccharide, E coli O55-B5 results in increased expression of TNF protein]] (PMID 16581537)
- U 0126 inhibits the reaction [lead acetate results in increased secretion of TNF protein] (PMID 24530660)
- U 0126 inhibits the reaction [Lipopolysaccharides results in increased expression of TNF protein] (PMID 11543732, 17464197)
- U 0126 inhibits the reaction [Lipopolysaccharides results in increased secretion of TNF protein] (PMID 1970628)
- U 0126 inhibits the reaction [Paraquat results in increased expression of TNF protein] (PMID 38763349)
- U 0126 inhibits the reaction [Tetrachlorodibenzodioxin results in increased expression of TNF protein] (PMID 20181658)
- U 0126 inhibits the reaction [trovafloxacin promotes the reaction [Lipopolysaccharides results in increased secretion of TNF protein]] (PMID 24525298)
- U 0126 inhibits the reaction [trovafloxacin results in increased expression of TNF mRNA] (PMID 24525298)
- U 0126 inhibits the reaction [Hydrogen Peroxide results in increased expression of TNFAIP6 mRNA] (PMID 21220312)
- U 0126 inhibits the reaction [Etoposide affects the localization of TPP2 protein] (PMID 20643100)
- U 0126 inhibits the reaction [[manganese chloride results in increased abundance of Manganese] which results in decreased expression of UVRAG mRNA] (PMID 31690173)
- U 0126 inhibits the reaction [Arsenic Trioxide results in increased expression of VEGFA mRNA] (PMID 22488045)
- U 0126 inhibits the reaction [[manganese chloride results in increased abundance of Manganese] which results in decreased expression of WIPI1 mRNA] (PMID 31690173)
- U 0126 inhibits the reaction [[manganese chloride results in increased abundance of Manganese] which results in decreased expression of WIPI1 protein] (PMID 31690173)
- [U 0126 co-treated with MK 2206] results in increased expression of ZEB1 mRNA (PMID 30723155)
- [U 0126 co-treated with MK 2206] results in decreased expression of ZEB2 mRNA (PMID 30723155)

Effects on cell and tissue processes:
- TLR2 protein affects the reaction [U 0126 inhibits the reaction [[Ovalbumin co-treated with aluminum sulfate] results in increased activation of innate immune response]], in Lung (PMID 38754639)
- U 0126 inhibits the reaction [[Ovalbumin co-treated with aluminum sulfate] results in increased activation of innate immune response], in Lung (PMID 38754639)
- U 0126 inhibits the reaction [Oleanolic Acid results in increased AMP-activated protein kinase activity], in Hepatocytes, Cells, Cultured (PMID 36846903)
- [TNF protein co-treated with U 0126] results in increased apoptotic process, in Cell Line, Tumor (PMID 14654170)
- U 0126 inhibits the reaction [Arsenic results in decreased apoptotic process], in Skin (PMID 38299738)
- U 0126 inhibits the reaction [nonylphenol results in increased apoptotic process], in Sertoli Cells, Cell Line (PMID 23677851)
- U 0126 inhibits the reaction [Paraquat results in increased apoptotic process], in Lung (PMID 38763349)
- U 0126 promotes the reaction [Troglitazone results in increased apoptotic process], in Osteoblasts, Cell Line (PMID 17363128)
- U 0126 results in increased apoptotic process, in Skin (PMID 38299738)
- U 0126 inhibits the reaction [[pyrazolanthrone co-treated with Resveratrol] affects blood vessel diameter maintenance], in Blood Vessels (PMID 22933112)
- U 0126 inhibits the reaction [[SB 203580 co-treated with Resveratrol] affects blood vessel diameter maintenance], in Blood Vessels (PMID 22933112)
- U 0126 inhibits the reaction [Cadmium results in increased cell death], in Cerebral Cortex, Astrocytes, Cells, Cultured (PMID 26248512)
- U 0126 inhibits the reaction [nonylphenol results in decreased cell growth], in Sertoli Cells, Cell Line (PMID 23677851)
- U 0126 inhibits the reaction [Benzo(a)pyrene results in increased cell migration], in Mammary Glands, Animal, Cell Line, Tumor (PMID 25724548)
- U 0126 inhibits the reaction [Arsenic results in increased cell population proliferation], in Skin (PMID 38299738)
- U 0126 inhibits the reaction [bisphenol A results in decreased cell population proliferation], in Sertoli Cells, Cell Line (PMID 22269103)
- U 0126 inhibits the reaction [[ferrous chloride results in increased abundance of Iron] which results in decreased cell population proliferation], in Astrocytes, Cells, Cultured (PMID 30914277)
- U 0126 inhibits the reaction [HBEGF protein results in increased cell population proliferation], in Cerebral Cortex, Cells, Cultured (PMID 15952178)
- U 0126 inhibits the reaction [Particulate Matter results in decreased cell population proliferation], in Fibroblasts, Cell Line (PMID 25336953)
- U 0126 inhibits the reaction [Tetrachlorodibenzodioxin results in decreased cell population proliferation], in Osteoblasts, Cell Line (PMID 25194622)
- U 0126 inhibits the reaction [Triiodothyronine results in increased cell population proliferation], in Embryo, Mammalian, Heart Ventricles, Stem Cells (PMID 28315333)
- U 0126 promotes the reaction [cupric oxide analog results in decreased cell population proliferation], in Fibroblasts, Cell Line (PMID 25336953)
- TLR2 protein affects the reaction [U 0126 inhibits the reaction [[Ovalbumin co-treated with aluminum sulfate] results in increased eosinophil migration]], in Lung, Eosinophils (PMID 38754639)
- U 0126 inhibits the reaction [[Ovalbumin co-treated with aluminum sulfate] results in increased eosinophil migration], in Lung, Eosinophils (PMID 38754639)
- U 0126 results in decreased epithelial cell fate commitment, in Neuroepithelial Cells, Cells, Cultured (PMID 21997878)
- [U 0126 results in decreased epithelial cell fate commitment] which results in decreased expression of PAX6 mRNA, in Neuroepithelial Cells, Cells, Cultured (PMID 21997878)
- [U 0126 results in decreased epithelial cell fate commitment] which results in decreased expression of PAX6 protein, in Neuroepithelial Cells, Cells, Cultured (PMID 21997878)
- [U 0126 results in decreased epithelial cell fate commitment] which results in decreased expression of SOX2 mRNA, in Neuroepithelial Cells, Cells, Cultured (PMID 21997878)
- [U 0126 results in decreased epithelial cell fate commitment] which results in decreased expression of SOX2 protein, in Neuroepithelial Cells, Cells, Cultured (PMID 21997878)
- U 0126 inhibits the reaction [Paraquat results in increased glycolytic process], in RAW 264.7 Cells (PMID 38763349)
- U 0126 inhibits the reaction [bisphenol A results in increased histamine secretion], in Bone Marrow, Mast Cells (PMID 23782309)
- TLR2 protein affects the reaction [U 0126 inhibits the reaction [[Ovalbumin co-treated with aluminum sulfate] results in increased leukocyte migration involved in inflammatory response]], in Lung (PMID 38754639)
- U 0126 inhibits the reaction [[Ovalbumin co-treated with aluminum sulfate] results in increased leukocyte migration involved in inflammatory response], in Lung (PMID 38754639)
- U 0126 inhibits the reaction [bisphenol A results in increased leukotriene biosynthetic process], in Bone Marrow, Mast Cells (PMID 23782309)
- U 0126 inhibits the reaction [TGFB1 protein results in increased lipid droplet formation], in RAW 264.7 Cells (PMID 30930231)
- U 0126 inhibits the reaction [Dextromethorphan results in increased locomotion involved in locomotory behavior] (PMID 34740715)
- TLR2 protein affects the reaction [U 0126 inhibits the reaction [[Ovalbumin co-treated with aluminum sulfate] results in increased lymphocyte migration]], in Lung, Lymphocytes (PMID 38754639)
- U 0126 inhibits the reaction [[Ovalbumin co-treated with aluminum sulfate] results in increased lymphocyte migration], in Lung, Lymphocytes (PMID 38754639)
- TLR2 protein affects the reaction [U 0126 inhibits the reaction [[Ovalbumin co-treated with aluminum sulfate] results in increased macrophage migration]], in Lung, Lymphocytes (PMID 38754639)
- U 0126 inhibits the reaction [[Ovalbumin co-treated with aluminum sulfate] results in increased macrophage migration], in Lung, Lymphocytes (PMID 38754639)
- dihydromyricetin promotes the reaction [U 0126 results in decreased melanin biosynthetic process], in Skin, Cell Line, Tumor (PMID 27586645)
- U 0126 results in decreased melanin biosynthetic process, in Skin, Cell Line, Tumor (PMID 27586645)
- U 0126 affects the reaction [ginsenoside Re affects the reaction [GPX1 protein affects memory]] (PMID 36682417)
- U 0126 inhibits the reaction [ginsenoside Re affects memory] (PMID 36682417)
- U 0126 inhibits the reaction [[Chalcone analog results in increased positive regulation of oxidoreductase activity] which results in increased NAD(P)H dehydrogenase (quinone) activity], in Hepatocytes, Cell Line, Tumor (PMID 31299238)
- [U 0126 results in increased positive regulation of oxidoreductase activity] which results in increased NAD(P)H dehydrogenase (quinone) activity, in Hepatocytes, Cell Line, Tumor (PMID 31299238)
- [U 0126 co-treated with bisphenol A] results in increased negative regulation of cell population proliferation, in Spermatocytes, Cell Line (PMID 30196065)
- [U 0126 co-treated with Estradiol] results in increased negative regulation of cell population proliferation, in Spermatocytes, Cell Line (PMID 30196065)
- U 0126 results in increased negative regulation of ERK1 and ERK2 cascade, in RAW 264.7 Cells (PMID 25780039)
- U 0126 inhibits the reaction [Triiodothyronine results in increased negative regulation of mitotic cell cycle], in Embryo, Mammalian, Heart Ventricles, Stem Cells (PMID 28315333)
- TLR2 protein affects the reaction [U 0126 inhibits the reaction [[Ovalbumin co-treated with aluminum sulfate] results in increased neutrophil migration]], in Lung, Lymphocytes (PMID 38754639)
- U 0126 inhibits the reaction [[Ovalbumin co-treated with aluminum sulfate] results in increased neutrophil migration], in Lung, Lymphocytes (PMID 38754639)
- U 0126 affects positive regulation of apoptotic process, in Embryonic Stem Cells, Cell Line (PMID 23143138)
- U 0126 inhibits the reaction [Cadmium Chloride results in increased positive regulation of apoptotic process], in Spermatocytes, Cell Line (PMID 31676320)
- U 0126 promotes the reaction [sodium arsenite affects positive regulation of apoptotic process], in Embryonic Stem Cells, Cell Line (PMID 23143138)
- U 0126 inhibits the reaction [farrerol inhibits the reaction [tert-Butylhydroperoxide results in increased positive regulation of cell death]], in Macrophages, Cell Line (PMID 26111761)
- U 0126 inhibits the reaction [Zinc results in increased positive regulation of cell death], in Microglia, Cells, Cultured (PMID 28322340)
- U 0126 promotes the reaction [Copper Sulfate results in increased positive regulation of cell death], in Neurons, Cell Line, Tumor (PMID 25216733)
- [RTKI cpd co-treated with U 0126 co-treated with bisphenol S] results in increased positive regulation of cell population proliferation, in Spermatocytes, Cell Line (PMID 30196065)
- [U 0126 co-treated with [bisphenol A co-treated with 4,4'-bisphenol F co-treated with bisphenol S]] results in increased positive regulation of cell population proliferation, in Spermatocytes, Cell Line (PMID 30196065)
- U 0126 inhibits the reaction [Zinc results in increased positive regulation of cytosolic calcium ion concentration], in Microglia, Cells, Cultured (PMID 28322340)
- U 0126 inhibits the reaction [Bleomycin affects positive regulation of ERK1 and ERK2 cascade], in Lung, Fibroblasts, Cell Line (PMID 23570914)
- U 0126 inhibits the reaction [dibromoacetic acid results in increased positive regulation of ERK1 and ERK2 cascade], in Spleen, T-Lymphocytes, Cell Line (PMID 29155130)
- U 0126 inhibits the reaction [sweroside results in increased positive regulation of ERK1 and ERK2 cascade], in Melanocytes, Cells, Cultured (PMID 26051519)
- U 0126 results in increased positive regulation of melanin biosynthetic process, in Melanocytes, Cells, Cultured (PMID 26051519)
- U 0126 inhibits the reaction [Zinc results in increased positive regulation of NAD+ ADP-ribosyltransferase activity], in Microglia, Cells, Cultured (PMID 28322340)
- U 0126 inhibits the reaction [Bongkrekic Acid results in increased positive regulation of neutrophil degranulation], in Neutrophils (PMID 34019862)
- U 0126 inhibits the reaction [[Bongkrekic Acid results in increased positive regulation of neutrophil degranulation] which results in increased positive regulation of neutrophil mediated cytotoxicity], in Neutrophils (PMID 34019862)
- U 0126 inhibits the reaction [Chalcone analog results in increased positive regulation of oxidoreductase activity], in Hepatocytes, Cell Line, Tumor (PMID 31299238)
- U 0126 results in increased positive regulation of oxidoreductase activity, in Hepatocytes, Cell Line, Tumor (PMID 31299238)
- U 0126 inhibits the reaction [Lipopolysaccharides results in increased positive regulation of prostaglandin secretion], in Astrocytes, Cells, Cultured (PMID 26691871)
- U 0126 inhibits the reaction [[Lipopolysaccharides results in increased positive regulation of prostaglandin secretion] which results in increased secretion of Dinoprostone], in Astrocytes, Cells, Cultured (PMID 26691871)
- U 0126 inhibits the reaction [sweroside results in increased positive regulation of protein kinase B signaling], in Melanocytes, Cells, Cultured (PMID 26051519)
- U 0126 results in decreased positive regulation of protein kinase B signaling, in Melanocytes, Cells, Cultured (PMID 26051519)
- U 0126 inhibits the reaction [Cadmium Chloride results in increased positive regulation of reactive oxygen species biosynthetic process], in Spermatocytes, Cell Line, Mitochondria (PMID 31676320)
- U 0126 inhibits the reaction [Bleomycin affects positive regulation of reactive oxygen species metabolic process], in Lung, Fibroblasts, Cell Line (PMID 23570914)
- U 0126 inhibits the reaction [[Cadmium Chloride results in increased abundance of Cadmium] which results in increased positive regulation of response to endoplasmic reticulum stress], in Spermatocytes, Cell Line (PMID 37261864)
- U 0126 inhibits the reaction [perfluorobutanesulfonic acid results in increased positive regulation of sequestering of triglyceride], in 3T3-L1 Cells (PMID 30031040)
- U 0126 inhibits the reaction [CGB3 protein results in increased positive regulation of testosterone secretion], in Leydig Cells, Cell Line (PMID 26377646)
- U 0126 inhibits the reaction [[[manganese chloride results in increased abundance of Manganese] which affects protein import into nucleus] which results in decreased import of TFEB protein], in Astrocytes, Cells, Cultured, Cell Nucleus (PMID 31690173)
- U 0126 inhibits the reaction [[[[manganese chloride results in increased abundance of Manganese] which affects protein import into nucleus] which results in decreased import of TFEB protein] which results in decreased expression of ATP6V1H mRNA], in Astrocytes, Cells, Cultured, Cell Nucleus (PMID 31690173)
- U 0126 inhibits the reaction [[[[manganese chloride results in increased abundance of Manganese] which affects protein import into nucleus] which results in decreased import of TFEB protein] which results in decreased expression of LAMP1 mRNA], in Astrocytes, Cells, Cultured, Cell Nucleus (PMID 31690173)
- U 0126 inhibits the reaction [[[[manganese chloride results in increased abundance of Manganese] which affects protein import into nucleus] which results in decreased import of TFEB protein] which results in decreased expression of LAMP1 protein], in Astrocytes, Cells, Cultured, Cell Nucleus (PMID 31690173)
- U 0126 inhibits the reaction [[[[manganese chloride results in increased abundance of Manganese] which affects protein import into nucleus] which results in decreased import of TFEB protein] which results in decreased expression of MAP1LC3B mRNA], in Astrocytes, Cells, Cultured, Cell Nucleus (PMID 31690173)
- U 0126 inhibits the reaction [[[[manganese chloride results in increased abundance of Manganese] which affects protein import into nucleus] which results in decreased import of TFEB protein] which results in decreased expression of UVRAG mRNA], in Astrocytes, Cells, Cultured, Cell Nucleus (PMID 31690173)
- U 0126 inhibits the reaction [[[[manganese chloride results in increased abundance of Manganese] which affects protein import into nucleus] which results in decreased import of TFEB protein] which results in decreased expression of WIPI1 mRNA], in Astrocytes, Cells, Cultured, Cell Nucleus (PMID 31690173)
- U 0126 inhibits the reaction [[[[manganese chloride results in increased abundance of Manganese] which affects protein import into nucleus] which results in decreased import of TFEB protein] which results in decreased expression of WIPI1 protein], in Astrocytes, Cells, Cultured, Cell Nucleus (PMID 31690173)
- U 0126 results in decreased protein poly-ADP-ribosylation, in Neuroepithelial Cells, Cells, Cultured (PMID 21997878)
- U 0126 affects regulation of cell cycle, in Embryonic Stem Cells, Cell Line (PMID 23143138)
- U 0126 inhibits the reaction [Arsenic results in increased wound healing, spreading of cells], in Skin (PMID 38299738)
